ZNF479 (Homo sapiens): relations recorded in Comparative Toxicogenomics Database
Gene-to-gene relations here were derived automatically, often by joining two papers through a shared chemical. They need not mean that one gene acts on the other.

ZNF479 is affected by CGP 52608 [PMID 28238834]; FR900359 [PMID 37730182]; Resveratrol [PMID 23557933]; bazedoxifene [PMID 19914376]; benzo[a]pyrene [PMID 27901495]; bisphenol A [PMID 31601247]; ethyl methanesulfonate [PMID 23649840]; methyl methanesulfonate [PMID 23649840]; pentanal [PMID 26079696].
ZNF479 is in a complex with RORA.